Pathway figure: Metabolic routes contributing to ferroptosis
Paper: Double-edge sword roles of iron in driving energy production versus instigating ferroptosis. Shuping Zhang, et al. Cell Death Dis. 2022 Jan;13(1):40. PMC8748693, F3
Possible Homo sapiens genes, matched automatically to the figure's text: STEAP3, SLC1A5, SLC7A11, SFXN1, SLC3A2, GPX4, KLHL27, DHODH, ACSL4
Possible Mus musculus genes, matched automatically to the figure's text: Steap3, Slc1a5, Slc7a11, Sfxn1, Slc3a2, Gpx4, Ipp, Dhodh, Acsl4

Caption: Several metabolic pathways are involved in the regulation of ferroptosis, including: (i) iron-Fenton reaction (black). ROS are produced by the Fenton reaction that is driven by excessive iron, which can be derived from the import of extracellular iron and the supply of intracellular stored iron via ferritinophagy. (ii) GPX4 antioxidant activity (brown and blue). Suppression of lipid peroxidation and ferroptosis occurrence largely depends on GPX4 activity, which relies on GSH and IPP-derived Sec. Cystine import by the amino acid antiporter system and mevalonate routes are necessary for GSH and IPP production, respectively. Additionally, IPP-derived CoQ inhibits ferroptosis mediated by FSP1 in the cytosol or by DHODH in mitochondria. (iii) Lipid metabolism pathway (green). The oxidation of PUFA and AA is also involved in ferroptosis.
